hsa-miR-23c
Mus musculus, miRTarBase

Content: experimentally tested microRNA to target interactions; genes are those of the organism named

Weak evidence from HITS-CLIP聽, PMID 24038734 (1):
Vav3
